rbbp4 (ZFIN:ZDB-GENE-030131-445)
GO-CAM causal activity model. Organism: Danio rerio.

Annotated activities:
- rbbp4 acts causally upstream of or within fin regeneration [genetic interaction: PMID 24779377]